Glycocholic Acid (part 5 of 11)
Homo sapiens, Comparative Toxicogenomics Database, MeSH D006000

- [Cyclosporine co-treated with Glycochenodeoxycholic Acid co-treated with Deoxycholic Acid co-treated with Chenodeoxycholic Acid co-treated with Glycodeoxycholic Acid co-treated with Glycocholic Acid] results in decreased expression of DNAJC9 mRNA (PMID 32152650)
- [Glycochenodeoxycholic Acid co-treated with Deoxycholic Acid co-treated with Chenodeoxycholic Acid co-treated with Glycodeoxycholic Acid co-treated with Glycocholic Acid co-treated with 6-hydroxy-5-((p- sulfophenyl)azo)-2-naphthalenesulfonic acid disodium salt] results in increased expression of DNAJC9 mRNA (PMID 33819548)
- [Glycochenodeoxycholic Acid co-treated with Deoxycholic Acid co-treated with Chenodeoxycholic Acid co-treated with Glycodeoxycholic Acid co-treated with Glycocholic Acid co-treated with Tartrazine] results in decreased expression of DNAJC9 mRNA (PMID 33819548)
- [Tartrazine co-treated with Glycochenodeoxycholic Acid co-treated with Deoxycholic Acid co-treated with Chenodeoxycholic Acid co-treated with Glycodeoxycholic Acid co-treated with Glycocholic Acid] results in increased expression of DNER mRNA (PMID 34589561)
- [6-hydroxy-5-((p- sulfophenyl)azo)-2-naphthalenesulfonic acid disodium salt co-treated with Glycochenodeoxycholic Acid co-treated with Deoxycholic Acid co-treated with Chenodeoxycholic Acid co-treated with Glycodeoxycholic Acid co-treated with Glycocholic Acid] results in decreased expression of DPT mRNA (PMID 34589561)
- [Tartrazine co-treated with Glycochenodeoxycholic Acid co-treated with Deoxycholic Acid co-treated with Chenodeoxycholic Acid co-treated with Glycodeoxycholic Acid co-treated with Glycocholic Acid] results in increased expression of EBI3 mRNA (PMID 34589561)
- [6-hydroxy-5-((p- sulfophenyl)azo)-2-naphthalenesulfonic acid disodium salt co-treated with Glycochenodeoxycholic Acid co-treated with Deoxycholic Acid co-treated with Chenodeoxycholic Acid co-treated with Glycodeoxycholic Acid co-treated with Glycocholic Acid] results in decreased expression of EGR2 mRNA (PMID 34589561)
- [Glycochenodeoxycholic Acid co-treated with Deoxycholic Acid co-treated with Chenodeoxycholic Acid co-treated with Glycodeoxycholic Acid co-treated with Glycocholic Acid co-treated with 6-hydroxy-5-((p- sulfophenyl)azo)-2-naphthalenesulfonic acid disodium salt] results in increased expression of EIF2AK3 mRNA (PMID 33819548)
- [Glycochenodeoxycholic Acid co-treated with Deoxycholic Acid co-treated with Chenodeoxycholic Acid co-treated with Glycodeoxycholic Acid co-treated with Glycocholic Acid co-treated with Tartrazine] results in increased expression of EIF2AK3 mRNA (PMID 33819548)
- [Cyclosporine co-treated with Glycochenodeoxycholic Acid co-treated with Deoxycholic Acid co-treated with Chenodeoxycholic Acid co-treated with Glycodeoxycholic Acid co-treated with Glycocholic Acid] results in decreased expression of ENC1 mRNA (PMID 32152650)
- [nefazodone co-treated with Glycochenodeoxycholic Acid co-treated with Deoxycholic Acid co-treated with Chenodeoxycholic Acid co-treated with Glycodeoxycholic Acid co-treated with Glycocholic Acid] results in decreased expression of ENC1 mRNA (PMID 32152650)
- [Atazanavir Sulfate co-treated with Glycochenodeoxycholic Acid co-treated with Deoxycholic Acid co-treated with Chenodeoxycholic Acid co-treated with Glycodeoxycholic Acid co-treated with Glycocholic Acid] results in decreased expression of EPHX1 mRNA (PMID 32152650)
- [Cyclosporine co-treated with Glycochenodeoxycholic Acid co-treated with Deoxycholic Acid co-treated with Chenodeoxycholic Acid co-treated with Glycodeoxycholic Acid co-treated with Glycocholic Acid] results in decreased expression of EPHX1 mRNA (PMID 32152650)
- [nefazodone co-treated with Glycochenodeoxycholic Acid co-treated with Deoxycholic Acid co-treated with Chenodeoxycholic Acid co-treated with Glycodeoxycholic Acid co-treated with Glycocholic Acid] results in decreased expression of EPHX1 mRNA (PMID 32152650)
- [Triclosan co-treated with Glycochenodeoxycholic Acid co-treated with Deoxycholic Acid co-treated with Chenodeoxycholic Acid co-treated with Glycodeoxycholic Acid co-treated with Glycocholic Acid] results in increased expression of EPSTI1 mRNA (PMID 34589561)
- [Glycochenodeoxycholic Acid co-treated with Deoxycholic Acid co-treated with Chenodeoxycholic Acid co-treated with Glycodeoxycholic Acid co-treated with Glycocholic Acid] results in decreased expression of ETNPPL mRNA (PMID 34589561)
- [Triclosan co-treated with Glycochenodeoxycholic Acid co-treated with Deoxycholic Acid co-treated with Chenodeoxycholic Acid co-treated with Glycodeoxycholic Acid co-treated with Glycocholic Acid] results in decreased expression of ETNPPL mRNA (PMID 34589561)
- [Tartrazine co-treated with Glycochenodeoxycholic Acid co-treated with Deoxycholic Acid co-treated with Chenodeoxycholic Acid co-treated with Glycodeoxycholic Acid co-treated with Glycocholic Acid] results in increased expression of EVI2B mRNA (PMID 34589561)
- [Tartrazine co-treated with Glycochenodeoxycholic Acid co-treated with Deoxycholic Acid co-treated with Chenodeoxycholic Acid co-treated with Glycodeoxycholic Acid co-treated with Glycocholic Acid] results in decreased expression of F13B mRNA (PMID 34589561)
- [Tartrazine co-treated with Glycochenodeoxycholic Acid co-treated with Deoxycholic Acid co-treated with Chenodeoxycholic Acid co-treated with Glycodeoxycholic Acid co-treated with Glycocholic Acid] results in decreased expression of F9 mRNA (PMID 34589561)
- [Acetaminophen co-treated with Glycochenodeoxycholic Acid co-treated with Deoxycholic Acid co-treated with Chenodeoxycholic Acid co-treated with Glycodeoxycholic Acid co-treated with Glycocholic Acid] results in decreased expression of FABP1 mRNA (PMID 34589561)
- [Tartrazine co-treated with Glycochenodeoxycholic Acid co-treated with Deoxycholic Acid co-treated with Chenodeoxycholic Acid co-treated with Glycodeoxycholic Acid co-treated with Glycocholic Acid] results in decreased expression of FABP1 mRNA (PMID 34589561)
- [Glycochenodeoxycholic Acid co-treated with Deoxycholic Acid co-treated with Chenodeoxycholic Acid co-treated with Glycodeoxycholic Acid co-treated with Glycocholic Acid] results in increased expression of FABP4 mRNA (PMID 34589561)
- [6-hydroxy-5-((p- sulfophenyl)azo)-2-naphthalenesulfonic acid disodium salt co-treated with Glycochenodeoxycholic Acid co-treated with Deoxycholic Acid co-treated with Chenodeoxycholic Acid co-treated with Glycodeoxycholic Acid co-treated with Glycocholic Acid] results in decreased expression of FAM111B mRNA (PMID 34589561)
- [Glycochenodeoxycholic Acid co-treated with Deoxycholic Acid co-treated with Chenodeoxycholic Acid co-treated with Glycodeoxycholic Acid co-treated with Glycocholic Acid] results in increased expression of FETUB mRNA (PMID 34589561)
- [Triclosan co-treated with Glycochenodeoxycholic Acid co-treated with Deoxycholic Acid co-treated with Chenodeoxycholic Acid co-treated with Glycodeoxycholic Acid co-treated with Glycocholic Acid] results in increased expression of FETUB mRNA (PMID 34589561)
- [Acetaminophen co-treated with Glycochenodeoxycholic Acid co-treated with Deoxycholic Acid co-treated with Chenodeoxycholic Acid co-treated with Glycodeoxycholic Acid co-treated with Glycocholic Acid] results in decreased expression of FGA mRNA (PMID 34589561)
- [6-hydroxy-5-((p- sulfophenyl)azo)-2-naphthalenesulfonic acid disodium salt co-treated with Glycochenodeoxycholic Acid co-treated with Deoxycholic Acid co-treated with Chenodeoxycholic Acid co-treated with Glycodeoxycholic Acid co-treated with Glycocholic Acid] results in increased expression of FHL1 mRNA (PMID 34589561)
- [Atazanavir Sulfate co-treated with Glycochenodeoxycholic Acid co-treated with Deoxycholic Acid co-treated with Chenodeoxycholic Acid co-treated with Glycodeoxycholic Acid co-treated with Glycocholic Acid] results in decreased expression of FKBP5 mRNA (PMID 32152650)
- [Cyclosporine co-treated with Glycochenodeoxycholic Acid co-treated with Deoxycholic Acid co-treated with Chenodeoxycholic Acid co-treated with Glycodeoxycholic Acid co-treated with Glycocholic Acid] results in decreased expression of FKBP5 mRNA (PMID 32152650)
- [nefazodone co-treated with Glycochenodeoxycholic Acid co-treated with Deoxycholic Acid co-treated with Chenodeoxycholic Acid co-treated with Glycodeoxycholic Acid co-treated with Glycocholic Acid] results in decreased expression of FKBP5 mRNA (PMID 32152650)
- [Cyclosporine co-treated with Glycochenodeoxycholic Acid co-treated with Deoxycholic Acid co-treated with Chenodeoxycholic Acid co-treated with Glycodeoxycholic Acid co-treated with Glycocholic Acid] results in decreased expression of FMO1 mRNA (PMID 32152650)
- [Glycochenodeoxycholic Acid co-treated with Deoxycholic Acid co-treated with Chenodeoxycholic Acid co-treated with Glycodeoxycholic Acid co-treated with Glycocholic Acid co-treated with 6-hydroxy-5-((p- sulfophenyl)azo)-2-naphthalenesulfonic acid disodium salt] results in decreased expression of FMO1 mRNA (PMID 33819548)
- [Glycochenodeoxycholic Acid co-treated with Deoxycholic Acid co-treated with Chenodeoxycholic Acid co-treated with Glycodeoxycholic Acid co-treated with Glycocholic Acid co-treated with Acetaminophen] results in decreased expression of FMO1 mRNA (PMID 33819548)
- [Glycochenodeoxycholic Acid co-treated with Deoxycholic Acid co-treated with Chenodeoxycholic Acid co-treated with Glycodeoxycholic Acid co-treated with Glycocholic Acid co-treated with Tartrazine] results in decreased expression of FMO1 mRNA (PMID 33819548)
- [Glycochenodeoxycholic Acid co-treated with Deoxycholic Acid co-treated with Chenodeoxycholic Acid co-treated with Glycodeoxycholic Acid co-treated with Glycocholic Acid co-treated with Triclosan] results in decreased expression of FMO1 mRNA (PMID 33819548)
- [Glycochenodeoxycholic Acid co-treated with Deoxycholic Acid co-treated with Chenodeoxycholic Acid co-treated with Glycodeoxycholic Acid co-treated with Glycocholic Acid] results in decreased expression of FMO1 mRNA (PMID 33819548)
- [nefazodone co-treated with Glycochenodeoxycholic Acid co-treated with Deoxycholic Acid co-treated with Chenodeoxycholic Acid co-treated with Glycodeoxycholic Acid co-treated with Glycocholic Acid] results in decreased expression of FMO1 mRNA (PMID 32152650)
- [Glycochenodeoxycholic Acid co-treated with Deoxycholic Acid co-treated with Chenodeoxycholic Acid co-treated with Glycodeoxycholic Acid co-treated with Glycocholic Acid] results in increased expression of FNDC5 mRNA (PMID 34589561)
- [Atazanavir Sulfate co-treated with Glycochenodeoxycholic Acid co-treated with Deoxycholic Acid co-treated with Chenodeoxycholic Acid co-treated with Glycodeoxycholic Acid co-treated with Glycocholic Acid] results in increased expression of FOSL1 mRNA (PMID 32152650)
- [Cyclosporine co-treated with Glycochenodeoxycholic Acid co-treated with Deoxycholic Acid co-treated with Chenodeoxycholic Acid co-treated with Glycodeoxycholic Acid co-treated with Glycocholic Acid] results in increased expression of FOSL1 mRNA (PMID 32152650)
- [nefazodone co-treated with Glycochenodeoxycholic Acid co-treated with Deoxycholic Acid co-treated with Chenodeoxycholic Acid co-treated with Glycodeoxycholic Acid co-treated with Glycocholic Acid] results in increased expression of FOSL1 mRNA (PMID 32152650)
- [Glycochenodeoxycholic Acid co-treated with Deoxycholic Acid co-treated with Chenodeoxycholic Acid co-treated with Glycodeoxycholic Acid co-treated with Glycocholic Acid co-treated with 6-hydroxy-5-((p- sulfophenyl)azo)-2-naphthalenesulfonic acid disodium salt] results in increased expression of FTH1 mRNA (PMID 33819548)
- [Glycochenodeoxycholic Acid co-treated with Deoxycholic Acid co-treated with Chenodeoxycholic Acid co-treated with Glycodeoxycholic Acid co-treated with Glycocholic Acid co-treated with Acetaminophen] results in increased expression of FTH1 mRNA (PMID 33819548)
- [Glycochenodeoxycholic Acid co-treated with Deoxycholic Acid co-treated with Chenodeoxycholic Acid co-treated with Glycodeoxycholic Acid co-treated with Glycocholic Acid co-treated with Tartrazine] results in increased expression of FTH1 mRNA (PMID 33819548)
- [Tartrazine co-treated with Glycochenodeoxycholic Acid co-treated with Deoxycholic Acid co-treated with Chenodeoxycholic Acid co-treated with Glycodeoxycholic Acid co-treated with Glycocholic Acid] results in decreased expression of G6PC mRNA (PMID 34589561)
- [Acetaminophen co-treated with Glycochenodeoxycholic Acid co-treated with Deoxycholic Acid co-treated with Chenodeoxycholic Acid co-treated with Glycodeoxycholic Acid co-treated with Glycocholic Acid] results in decreased expression of GBA3 mRNA (PMID 34589561)
- [Tartrazine co-treated with Glycochenodeoxycholic Acid co-treated with Deoxycholic Acid co-treated with Chenodeoxycholic Acid co-treated with Glycodeoxycholic Acid co-treated with Glycocholic Acid] results in decreased expression of GBA3 mRNA (PMID 34589561)
- [Glycochenodeoxycholic Acid co-treated with Deoxycholic Acid co-treated with Chenodeoxycholic Acid co-treated with Glycodeoxycholic Acid co-treated with Glycocholic Acid co-treated with 6-hydroxy-5-((p- sulfophenyl)azo)-2-naphthalenesulfonic acid disodium salt] results in increased expression of GCLM mRNA (PMID 33819548)
- [Glycochenodeoxycholic Acid co-treated with Deoxycholic Acid co-treated with Chenodeoxycholic Acid co-treated with Glycodeoxycholic Acid co-treated with Glycocholic Acid co-treated with Acetaminophen] results in increased expression of GCLM mRNA (PMID 33819548)
- [Glycochenodeoxycholic Acid co-treated with Deoxycholic Acid co-treated with Chenodeoxycholic Acid co-treated with Glycodeoxycholic Acid co-treated with Glycocholic Acid co-treated with Tartrazine] results in increased expression of GCLM mRNA (PMID 33819548)
- [Glycochenodeoxycholic Acid co-treated with Deoxycholic Acid co-treated with Chenodeoxycholic Acid co-treated with Glycodeoxycholic Acid co-treated with Glycocholic Acid co-treated with Atazanavir Sulfate] results in increased expression of GGT1 mRNA (PMID 33819548)
- [Glycochenodeoxycholic Acid co-treated with Deoxycholic Acid co-treated with Chenodeoxycholic Acid co-treated with Glycodeoxycholic Acid co-treated with Glycocholic Acid co-treated with Cyclosporine] results in increased expression of GGT1 mRNA (PMID 33819548)
- [Glycochenodeoxycholic Acid co-treated with Deoxycholic Acid co-treated with Chenodeoxycholic Acid co-treated with Glycodeoxycholic Acid co-treated with Glycocholic Acid co-treated with nefazodone] results in increased expression of GGT1 mRNA (PMID 33819548)
- [Glycochenodeoxycholic Acid co-treated with Deoxycholic Acid co-treated with Chenodeoxycholic Acid co-treated with Glycodeoxycholic Acid co-treated with Glycocholic Acid co-treated with Acetaminophen] results in decreased expression of GJB1 mRNA (PMID 33819548)
- [Glycochenodeoxycholic Acid co-treated with Deoxycholic Acid co-treated with Chenodeoxycholic Acid co-treated with Glycodeoxycholic Acid co-treated with Glycocholic Acid co-treated with Atazanavir Sulfate] results in decreased expression of GJB1 mRNA (PMID 33819548)
- [Glycochenodeoxycholic Acid co-treated with Deoxycholic Acid co-treated with Chenodeoxycholic Acid co-treated with Glycodeoxycholic Acid co-treated with Glycocholic Acid co-treated with Cyclosporine] results in decreased expression of GJB1 mRNA (PMID 33819548)
- [Glycochenodeoxycholic Acid co-treated with Deoxycholic Acid co-treated with Chenodeoxycholic Acid co-treated with Glycodeoxycholic Acid co-treated with Glycocholic Acid co-treated with nefazodone] results in decreased expression of GJB1 mRNA (PMID 33819548)
- [Glycochenodeoxycholic Acid co-treated with Deoxycholic Acid co-treated with Chenodeoxycholic Acid co-treated with Glycodeoxycholic Acid co-treated with Glycocholic Acid co-treated with 6-hydroxy-5-((p- sulfophenyl)azo)-2-naphthalenesulfonic acid disodium salt] results in decreased expression of GJB2 mRNA (PMID 33819548)
- [Glycochenodeoxycholic Acid co-treated with Deoxycholic Acid co-treated with Chenodeoxycholic Acid co-treated with Glycodeoxycholic Acid co-treated with Glycocholic Acid co-treated with Acetaminophen] results in decreased expression of GJB2 mRNA (PMID 33819548)
- [Glycochenodeoxycholic Acid co-treated with Deoxycholic Acid co-treated with Chenodeoxycholic Acid co-treated with Glycodeoxycholic Acid co-treated with Glycocholic Acid co-treated with Cyclosporine] results in decreased expression of GJB2 mRNA (PMID 33819548)
- [Glycochenodeoxycholic Acid co-treated with Deoxycholic Acid co-treated with Chenodeoxycholic Acid co-treated with Glycodeoxycholic Acid co-treated with Glycocholic Acid co-treated with nefazodone] results in decreased expression of GJB2 mRNA (PMID 33819548)
- [Glycochenodeoxycholic Acid co-treated with Deoxycholic Acid co-treated with Chenodeoxycholic Acid co-treated with Glycodeoxycholic Acid co-treated with Glycocholic Acid co-treated with Tartrazine] results in decreased expression of GJB2 mRNA (PMID 33819548)
- [Glycochenodeoxycholic Acid co-treated with Deoxycholic Acid co-treated with Chenodeoxycholic Acid co-treated with Glycodeoxycholic Acid co-treated with Glycocholic Acid co-treated with Acetaminophen] results in decreased expression of GK mRNA (PMID 33819548)
- [Glycochenodeoxycholic Acid co-treated with Deoxycholic Acid co-treated with Chenodeoxycholic Acid co-treated with Glycodeoxycholic Acid co-treated with Glycocholic Acid co-treated with Atazanavir Sulfate] results in increased expression of GK mRNA (PMID 33819548)
- [Glycochenodeoxycholic Acid co-treated with Deoxycholic Acid co-treated with Chenodeoxycholic Acid co-treated with Glycodeoxycholic Acid co-treated with Glycocholic Acid co-treated with Cyclosporine] results in increased expression of GK mRNA (PMID 33819548)
- [Glycochenodeoxycholic Acid co-treated with Deoxycholic Acid co-treated with Chenodeoxycholic Acid co-treated with Glycodeoxycholic Acid co-treated with Glycocholic Acid co-treated with nefazodone] results in increased expression of GK mRNA (PMID 33819548)
- [Triclosan co-treated with Glycochenodeoxycholic Acid co-treated with Deoxycholic Acid co-treated with Chenodeoxycholic Acid co-treated with Glycodeoxycholic Acid co-treated with Glycocholic Acid] results in decreased expression of GLYAT mRNA (PMID 34589561)
- [Glycochenodeoxycholic Acid co-treated with Deoxycholic Acid co-treated with Chenodeoxycholic Acid co-treated with Glycodeoxycholic Acid co-treated with Glycocholic Acid] results in increased expression of GNA13 mRNA (PMID 34589561)
- [Acetaminophen co-treated with Glycochenodeoxycholic Acid co-treated with Deoxycholic Acid co-treated with Chenodeoxycholic Acid co-treated with Glycodeoxycholic Acid co-treated with Glycocholic Acid] results in increased expression of GOLGA2P10 mRNA (PMID 34589561)
- [Acetaminophen co-treated with Glycochenodeoxycholic Acid co-treated with Deoxycholic Acid co-treated with Chenodeoxycholic Acid co-treated with Glycodeoxycholic Acid co-treated with Glycocholic Acid] results in increased expression of GPC5 mRNA (PMID 34589561)
- [Glycochenodeoxycholic Acid co-treated with Deoxycholic Acid co-treated with Chenodeoxycholic Acid co-treated with Glycodeoxycholic Acid co-treated with Glycocholic Acid] results in increased expression of GPLD1 mRNA (PMID 34589561)
- [Tartrazine co-treated with Glycochenodeoxycholic Acid co-treated with Deoxycholic Acid co-treated with Chenodeoxycholic Acid co-treated with Glycodeoxycholic Acid co-treated with Glycocholic Acid] results in decreased expression of GPR88 mRNA (PMID 34589561)
- [Glycochenodeoxycholic Acid co-treated with Deoxycholic Acid co-treated with Chenodeoxycholic Acid co-treated with Glycodeoxycholic Acid co-treated with Glycocholic Acid co-treated with 6-hydroxy-5-((p- sulfophenyl)azo)-2-naphthalenesulfonic acid disodium salt] results in increased expression of GPRC5B mRNA (PMID 33819548)
- [Glycochenodeoxycholic Acid co-treated with Deoxycholic Acid co-treated with Chenodeoxycholic Acid co-treated with Glycodeoxycholic Acid co-treated with Glycocholic Acid co-treated with Atazanavir Sulfate] results in increased expression of GPRC5B mRNA (PMID 33819548)
- [Glycochenodeoxycholic Acid co-treated with Deoxycholic Acid co-treated with Chenodeoxycholic Acid co-treated with Glycodeoxycholic Acid co-treated with Glycocholic Acid co-treated with Cyclosporine] results in decreased expression of GPRC5B mRNA (PMID 33819548)
- [Glycochenodeoxycholic Acid co-treated with Deoxycholic Acid co-treated with Chenodeoxycholic Acid co-treated with Glycodeoxycholic Acid co-treated with Glycocholic Acid co-treated with nefazodone] results in increased expression of GPRC5B mRNA (PMID 33819548)
- [Glycochenodeoxycholic Acid co-treated with Deoxycholic Acid co-treated with Chenodeoxycholic Acid co-treated with Glycodeoxycholic Acid co-treated with Glycocholic Acid co-treated with Tartrazine] results in increased expression of GPRC5B mRNA (PMID 33819548)
- [Atazanavir Sulfate co-treated with Glycochenodeoxycholic Acid co-treated with Deoxycholic Acid co-treated with Chenodeoxycholic Acid co-treated with Glycodeoxycholic Acid co-treated with Glycocholic Acid] results in decreased expression of GPX2 mRNA (PMID 32152650)
- [Glycochenodeoxycholic Acid co-treated with Deoxycholic Acid co-treated with Chenodeoxycholic Acid co-treated with Glycodeoxycholic Acid co-treated with Glycocholic Acid co-treated with 6-hydroxy-5-((p- sulfophenyl)azo)-2-naphthalenesulfonic acid disodium salt] results in decreased expression of GPX2 mRNA (PMID 33819548)
- [Glycochenodeoxycholic Acid co-treated with Deoxycholic Acid co-treated with Chenodeoxycholic Acid co-treated with Glycodeoxycholic Acid co-treated with Glycocholic Acid co-treated with Acetaminophen] results in decreased expression of GPX2 mRNA (PMID 33819548)
- [Glycochenodeoxycholic Acid co-treated with Deoxycholic Acid co-treated with Chenodeoxycholic Acid co-treated with Glycodeoxycholic Acid co-treated with Glycocholic Acid co-treated with Atazanavir Sulfate] results in decreased expression of GPX2 mRNA (PMID 33819548)
- [Glycochenodeoxycholic Acid co-treated with Deoxycholic Acid co-treated with Chenodeoxycholic Acid co-treated with Glycodeoxycholic Acid co-treated with Glycocholic Acid co-treated with Cyclosporine] results in decreased expression of GPX2 mRNA (PMID 33819548)
- [Glycochenodeoxycholic Acid co-treated with Deoxycholic Acid co-treated with Chenodeoxycholic Acid co-treated with Glycodeoxycholic Acid co-treated with Glycocholic Acid co-treated with nefazodone] results in decreased expression of GPX2 mRNA (PMID 33819548)
- [nefazodone co-treated with Glycochenodeoxycholic Acid co-treated with Deoxycholic Acid co-treated with Chenodeoxycholic Acid co-treated with Glycodeoxycholic Acid co-treated with Glycocholic Acid] results in decreased expression of GPX2 mRNA (PMID 32152650)
- [Atazanavir Sulfate co-treated with Glycochenodeoxycholic Acid co-treated with Deoxycholic Acid co-treated with Chenodeoxycholic Acid co-treated with Glycodeoxycholic Acid co-treated with Glycocholic Acid] results in decreased expression of GSTA1 mRNA (PMID 32152650)
- [Cyclosporine co-treated with Glycochenodeoxycholic Acid co-treated with Deoxycholic Acid co-treated with Chenodeoxycholic Acid co-treated with Glycodeoxycholic Acid co-treated with Glycocholic Acid] results in decreased expression of GSTA1 mRNA (PMID 32152650)
- [Glycochenodeoxycholic Acid co-treated with Deoxycholic Acid co-treated with Chenodeoxycholic Acid co-treated with Glycodeoxycholic Acid co-treated with Glycocholic Acid co-treated with 6-hydroxy-5-((p- sulfophenyl)azo)-2-naphthalenesulfonic acid disodium salt] results in decreased expression of GSTA1 mRNA (PMID 33819548)
- [Glycochenodeoxycholic Acid co-treated with Deoxycholic Acid co-treated with Chenodeoxycholic Acid co-treated with Glycodeoxycholic Acid co-treated with Glycocholic Acid co-treated with Acetaminophen] results in decreased expression of GSTA1 mRNA (PMID 33819548)
- [Glycochenodeoxycholic Acid co-treated with Deoxycholic Acid co-treated with Chenodeoxycholic Acid co-treated with Glycodeoxycholic Acid co-treated with Glycocholic Acid co-treated with Tartrazine] results in decreased expression of GSTA1 mRNA (PMID 33819548)
- [Glycochenodeoxycholic Acid co-treated with Deoxycholic Acid co-treated with Chenodeoxycholic Acid co-treated with Glycodeoxycholic Acid co-treated with Glycocholic Acid co-treated with Triclosan] results in decreased expression of GSTA1 mRNA (PMID 33819548)
- [Glycochenodeoxycholic Acid co-treated with Deoxycholic Acid co-treated with Chenodeoxycholic Acid co-treated with Glycodeoxycholic Acid co-treated with Glycocholic Acid] results in decreased expression of GSTA1 mRNA (PMID 33819548)
- [nefazodone co-treated with Glycochenodeoxycholic Acid co-treated with Deoxycholic Acid co-treated with Chenodeoxycholic Acid co-treated with Glycodeoxycholic Acid co-treated with Glycocholic Acid] results in decreased expression of GSTA1 mRNA (PMID 32152650)
- [Atazanavir Sulfate co-treated with Glycochenodeoxycholic Acid co-treated with Deoxycholic Acid co-treated with Chenodeoxycholic Acid co-treated with Glycodeoxycholic Acid co-treated with Glycocholic Acid] results in decreased expression of GSTA3 mRNA (PMID 32152650)
- [Cyclosporine co-treated with Glycochenodeoxycholic Acid co-treated with Deoxycholic Acid co-treated with Chenodeoxycholic Acid co-treated with Glycodeoxycholic Acid co-treated with Glycocholic Acid] results in decreased expression of GSTA3 mRNA (PMID 32152650)
- [Glycochenodeoxycholic Acid co-treated with Deoxycholic Acid co-treated with Chenodeoxycholic Acid co-treated with Glycodeoxycholic Acid co-treated with Glycocholic Acid co-treated with 6-hydroxy-5-((p- sulfophenyl)azo)-2-naphthalenesulfonic acid disodium salt] results in decreased expression of GSTA3 mRNA (PMID 33819548)
- [Glycochenodeoxycholic Acid co-treated with Deoxycholic Acid co-treated with Chenodeoxycholic Acid co-treated with Glycodeoxycholic Acid co-treated with Glycocholic Acid co-treated with Acetaminophen] results in decreased expression of GSTA3 mRNA (PMID 33819548)
- [Glycochenodeoxycholic Acid co-treated with Deoxycholic Acid co-treated with Chenodeoxycholic Acid co-treated with Glycodeoxycholic Acid co-treated with Glycocholic Acid co-treated with Tartrazine] results in decreased expression of GSTA3 mRNA (PMID 33819548)
- [Glycochenodeoxycholic Acid co-treated with Deoxycholic Acid co-treated with Chenodeoxycholic Acid co-treated with Glycodeoxycholic Acid co-treated with Glycocholic Acid co-treated with Triclosan] results in decreased expression of GSTA3 mRNA (PMID 33819548)
- [Glycochenodeoxycholic Acid co-treated with Deoxycholic Acid co-treated with Chenodeoxycholic Acid co-treated with Glycodeoxycholic Acid co-treated with Glycocholic Acid] results in decreased expression of GSTA3 mRNA (PMID 33819548)
- [nefazodone co-treated with Glycochenodeoxycholic Acid co-treated with Deoxycholic Acid co-treated with Chenodeoxycholic Acid co-treated with Glycodeoxycholic Acid co-treated with Glycocholic Acid] results in decreased expression of GSTA3 mRNA (PMID 32152650)
- [Glycochenodeoxycholic Acid co-treated with Deoxycholic Acid co-treated with Chenodeoxycholic Acid co-treated with Glycodeoxycholic Acid co-treated with Glycocholic Acid co-treated with 6-hydroxy-5-((p- sulfophenyl)azo)-2-naphthalenesulfonic acid disodium salt] results in increased expression of GSTA4 mRNA (PMID 33819548)
